Curated chemical-gene interactions, Comparative Toxicogenomics Database
Organism: Chironomus riparius

The compound results in increased expression of mRNA:
- GP93 (PMID 31071664)

Interactions in context:
- [Cadmium co-treated with the compound] results in increased expression of DRONC mRNA (PMID 31071664)
- [Cadmium co-treated with the compound] results in increased expression of GP93 mRNA (PMID 31071664)

Compound: Copper (MeSH D003300)
